chondroitin sulfate E (GalNAc4,6diS-GlcA), precursor 5a (Homo sapiens): relations recorded in Recon X
The pairs below are inferred automatically from reactions and complexes. Any citations are for those, not for the pair itself.

chondroitin sulfate E (GalNAc4,6diS-GlcA), precursor 5a is produced from 3'-phosphonato-5'-adenylyl sulfate(4-) [PMID 1147079, 10722746, 10781601, 11056388, 12080076, 12512856 and 1 more].
chondroitin sulfate E (GalNAc4,6diS-GlcA), precursor 5a is used to produce adenosine 3',5'-bismonophosphate(4-) [PMID 9883891, 10781596, 10913333, 10956661, 12512856].
chondroitin sulfate E (GalNAc4,6diS-GlcA), precursor 5a reacts with 3'-phosphonato-5'-adenylyl sulfate(4-) [PMID 9883891, 10781596, 10913333, 10956661, 12512856].